2-deoxy-D-ribose 1-phosphate degradation in Clostridium novyi (strain NT)

Class: Carbohydrate degradation

Sub-pathway: D-glyceraldehyde 3-phosphate and acetaldehyde from 2-deoxy-alpha-D-ribose 1-phosphate
Step 1 of 2: Phosphopentomutase, gene deoB (NT01CX_1497), UniProt A0PYX6, EC 5.4.2.7
  2-deoxy-alpha-D-ribose 1-phosphate = 2-deoxy-D-ribose 5-phosphate [RHEA:27658]
  alpha-D-ribose 1-phosphate = D-ribose 5-phosphate [RHEA:18793]
  Cofactors: Mn(2+)
  Location: Cytoplasm
  Function: Isomerase that catalyzes the conversion of deoxy-ribose 1-phosphate (dRib-1-P) and ribose 1-phosphate (Rib-1-P) to deoxy-ribose 5-phosphate (dRib-5-P) and ribose 5-phosphate (Rib-5-P), respectively.
  Evidence for the pathway: by sequence model
Step 2 of 2: Deoxyribose-phosphate aldolase, gene deoC (NT01CX_1496), UniProt A0PYX5, EC 4.1.2.4
  2-deoxy-D-ribose 5-phosphate = D-glyceraldehyde 3-phosphate + acetaldehyde [RHEA:12821]
  Location: Cytoplasm
  Evidence for the pathway: by sequence model
